# D-lactate dehydrogenase
KEGG ortholog K18930
Symbol: dld

Reactions catalysed:
- (R)-Lactate + Acceptor <=> Pyruvate + Reduced acceptor (R00297)

Pathways:
- Pyruvate metabolism (map00620)
- Metabolic pathways (map01100)

Genes in model organisms:
- Pseudomonas aeruginosa PAO1: PA4772

Cross-references:
- COG: COG0277 COG0247

References:
- Pinchuk GE et al. Genomic reconstruction of Shewanella oneidensis MR-1 metabolism reveals a previously uncharacterized machinery for lactate utilization. Proc Natl Acad Sci U S A 106:2874-9 (2009) PMID:19196979
